Relations of Homo sapiens LINC00671 in Comparative Toxicogenomics Database, through Pathway Commons

LINC00671 is affected by N,N-diethyl-m-toluamide [PMID 28991164]; Resveratrol [PMID 23557933]; aflatoxin B1 [PMID 27153756]; aristolochic acid A [PMID 33212167]; benzo[a]pyrene [PMID 27901495]; fipronil [PMID 28991164].